A lipid-related gene of Mus musculus (LIPID MAPS Proteome Database).

EC Number: 2.1.1.-
Function: Probable S-adenosyl-L-methionine-dependent methyltransferase that mediates 3-methylcytidine modification of some tRNAs. {ECO:0000250}.
Similarity: Belongs to the methyltransferase superfamily. METL family. {ECO:0000305}.
GO function: tRNA (cytosine) methyltransferase activity (ISS)
GO process: tRNA methylation (ISS)
Domains: Methyltransferase-like; Methyltransferase type 12; S-adenosyl-L-methionine-dependent methyltransferase

This is Mettl2, methyltransferase like 2 (Mus musculus).